Organism: Rhodopseudomonas palustris (strain TIE-1)

Member: Bifunctional protein GlmU, gene glmU (Rpal_2933), UniProt B3QIT8, EC 2.7.7.23, 2.3.1.157
  alpha-D-glucosamine 1-phosphate + acetyl-CoA = N-acetyl-alpha-D-glucosamine 1-phosphate + CoA + H(+) [RHEA:13725]
  N-acetyl-alpha-D-glucosamine 1-phosphate + UTP + H(+) = UDP-N-acetyl-alpha-D-glucosamine + diphosphate [RHEA:13509]
  Cofactors: Mg(2+)
  Location: Cytoplasm
  Evidence for the pathway: by sequence model
Member: UDP-3-O-acylglucosamine N-acyltransferase, gene lpxD (Rpal_3259), UniProt B3Q7J5, EC 2.3.1.191
  a UDP-3-O-[(3R)-3-hydroxyacyl]-alpha-D-glucosamine + a (3R)-hydroxyacyl-[ACP] = a UDP-2-N,3-O-bis[(3R)-3-hydroxyacyl]-alpha-D-glucosamine + holo-[ACP] + H(+) [RHEA:53836]
  Evidence for the pathway: by sequence model

Pathway: LPS lipid A biosynthesis (bacterial outer membrane biogenesis) in Rhodopseudomonas palustris (strain TIE-1).
